One subsystem of Recon3D flux-consistent model, a genome-scale metabolic model of Homo sapiens, version 3.01: 21 reactions and 21 genes.

1. Dihydoorotic Acid Dehydrogenase (Quinone 10), EC 1.3.3.1
   Ubiquinone-10 [mitochondrion] + (S)-Dihydroorotate [cytosol] → Ubiquinol-10 [mitochondrion] + Orotate [cytosol]
   Genes: DHODH
   Evidence: PMID 10727948, 9693067
   Note: _06-15-05 - EC 1.3.3.1 IT based on Bader et al, 1998, Prot. Expr. Purif,., 13,414-422  (I guess it is ubiquinone but i am not sure ) (needs FMN as cofactor) v(enzyme is located in inner-membrane of mitochondria, reaction take place in cytosol (Fig. 8 Rawls et al PMID: 10727948 )

2. Orotate Phosphoribosyltransferase, EC 2.4.2.10
   Diphosphate + Orotidine 5'-Phosphate ⇌ Orotate + 5-Phospho-Alpha-D-Ribose 1-Diphosphate  (cytosol)
   Genes: UMPS
   Evidence: PMID 3279416, 6574608, 6893554, 9042911

3. Uracil Phosphoribosyltransferase, EC 2.4.2.9
   Uracil + 5-Phospho-Alpha-D-Ribose 1-Diphosphate → Diphosphate + Uridine-5'-Monophosphate  (cytosol)
   Genes: UPRT

4. Uridine Kinase (ATP:Uridine), EC 2.7.1.48
   Adenosine Triphosphate + Uridine → Proton + Adenosine Diphosphate + Uridine-5'-Monophosphate  (cytosol)
   Genes: UCK2 or UCK1 or UCKL1
   Evidence: PMID 11306702, 12199906, 8812458

5. DTMP Kinase, EC 2.7.4.9
   Deoxyadenosine Triphosphate + Deoxythymidine-5'-Phosphate ⇌ Deoxyadenosine Diphosphate + Deoxythymidine-5'-Diphosphate  (mitochondrion)
   Evidence: PMID 8024690

6. Nucleoside-Diphosphate Kinase, EC 2.7.4.6
   Deoxyadenosine Triphosphate + Deoxythymidine-5'-Diphosphate ⇌ Deoxyadenosine Diphosphate + Deoxythymidine-5'-Triphosphate  (mitochondrion)
   Genes: NME4
   Evidence: PMID 3026468

7. Nucleoside-Diphosphate Kinase, EC 2.7.4.6
   Deoxyadenosine Triphosphate + Deoxythymidine-5'-Diphosphate ⇌ Deoxyadenosine Diphosphate + Deoxythymidine-5'-Triphosphate  (cytosol)
   Evidence: PMID 3026468

8. Pyruvate Kinase, EC 2.7.1.40
   Proton + Phosphoenolpyruvate + Deoxythymidine-5'-Diphosphate ⇌ Pyruvate + Deoxythymidine-5'-Triphosphate  (cytosol)
   Genes: PKM
   Evidence: PMID 10585400, 8967971

9. Nucleoside-Diphosphate Kinase, EC 2.7.4.6
   Deoxyadenosine Triphosphate + Deoxythymidine-5'-Diphosphate ⇌ Deoxyadenosine Diphosphate + Deoxythymidine-5'-Triphosphate  (nucleus)
   Genes: NME1 or NME2
   Evidence: PMID 3026468

10. Ribonucleoside-Diphosphate Reductase, EC 1.17.4.1
   Uridine-5'-TrIphosphate + Reduced Thioredoxin ⇌ Water + Deoxyuridine-5'-Triphosphate + Oxidized Thioredoxin  (nucleus)
   Genes: RRM2B
   Evidence: PMID 6997299, 8483833

11. Thymidine Kinase, EC 2.7.1.21
   Deoxyguanosine-5'-Triphosphate + Deoxyuridine ⇌ Proton + Deoxyguanosine-5'-Diphosphate + Deoxyuridine-5'-Monophosphate  (cytosol)
   Evidence: PMID 11812127

12. Thymidine Kinase, EC 2.7.1.21
   Deoxyguanosine-5'-Triphosphate + Deoxyuridine ⇌ Proton + Deoxyguanosine-5'-Diphosphate + Deoxyuridine-5'-Monophosphate  (mitochondrion)
   Genes: TK2
   Evidence: PMID 11812127

13. DTMP Kinase in Mitochondria, EC 2.7.4.12, 2.7.4.13, 2.7.4.9
   Adenosine Triphosphate + Deoxythymidine-5'-Phosphate → Adenosine Diphosphate + Deoxythymidine-5'-Diphosphate  (mitochondrion)
   Genes: DTYMK
   Evidence: PMID 17403938

14. Urik3, EC 2.7.1.48
   Iinosine-5'-Triphosphate + Uridine → Proton + Inosine-5'-Diphosphate + Uridine-5'-Monophosphate  (cytosol)
   Evidence: PMID 22041191
   Note: taken from adipocyte model

15. Carbamoyl-Phosphate Synthase (Glutamine-Hydrolysing), EC 6.3.5.5
   Water + 2 Adenosine Triphosphate + Bicarbonate + L-Glutamine → 2 Proton + 2 Adenosine Diphosphate + Orthophosphate + L-Glutamate + Carbamoyl Phosphate  (cytosol)
   Genes: CAD

16. Aspartate Carbamoyltransferase (Reversible), EC 2.1.3.2
   L-Aspartate + Carbamoyl Phosphate ⇌ Proton + Orthophosphate + N-Carbamoyl-L-Aspartate  (cytosol)
   Genes: CAD
   Evidence: PMID 2565865, 8619816

17. Dihydroorotase, EC 3.5.2.3
   Water + (S)-Dihydroorotate ⇌ Proton + N-Carbamoyl-L-Aspartate  (cytosol)
   Genes: CAD
   Evidence: PMID 2565865, 8619816

18. CTP Synthase (Glutamine), EC 6.3.4.2
   Water + Adenosine Triphosphate + L-Glutamine + Uridine-5'-TrIphosphate → 2 Proton + Adenosine Diphosphate + Orthophosphate + L-Glutamate + Cytidine-5'-Triphosphate  (cytosol)
   Genes: CTPS1 or CTPS2

19. Orotidine-5'-Phosphate Decarboxylase, EC 4.1.1.23
   Proton + Orotidine 5'-Phosphate → Carbon Dioxide + Uridine-5'-Monophosphate  (cytosol)
   Genes: UMPS
   Evidence: PMID 3279416, 6574608, 6893554, 9042911

20. HMR_4182, EC 2.7.1.-
   Guanosine-5'-Triphosphate + Cytidine → Proton + Guanosine-5'-Diphosphate + Cytidine 5'-Monophosphate  (cytosol)
   Genes: FAM20B or FN3KRP or NOL9 or FN3K or FGGY

21. DCTP Deaminase, EC 3.5.4.13
   Water + Proton + Deoxycytidine-5'-Triphosphate → Ammonium + Deoxyuridine-5'-Triphosphate  (cytosol)

Subsystem: Pyrimidine synthesis